Glandicoline B + S-Adenosyl-L-methionine <=> Meleagrin + S-Adenosyl-L-homocysteine
KEGG reaction R12443

[Equation]
Glandicoline B + S-Adenosyl-L-methionine <=> Meleagrin + S-Adenosyl-L-homocysteine

[Compounds]
S-Adenosyl-L-methionine (C00019, C15H22N6O5S)
S-Adenosyl-L-homocysteine (C00021, C14H20N6O5S)
Glandicoline B (C22167, C22H21N5O4)
Meleagrin (C22168, C23H23N5O4)

[Substrate-product pairs]
Glandicoline B / Meleagrin (RC03543)

[Pathways]
Staurosporine biosynthesis (map00404)
Biosynthesis of secondary metabolites (map01110)

[Enzymes]
(EC 2.1.1.-)

[Orthologs]
glandicoline B O-methyltransferase (ROQN, K23891)

[Comment]
glandicoline B O-methyltransferase
